Pathway figure: Carbon Monoxide-Releasing Molecule-2 Ameliorates Particulate Matter-Induced Aorta Inflammation via Toll-Like Receptor/NADPH Oxidase/ROS/NFKB/IL-6 Inhibition
Paper: Carbon Monoxide-Releasing Molecule-2 Ameliorates Particulate Matter-Induced Aorta Inflammation via Toll-Like Receptor/NADPH Oxidase/ROS/NF-κB/IL-6 Inhibition. Thi Thuy Tien Vo, et al. Oxid Med Cell Longev. 2021;2021:2855042. PMC8292097, F10
Candidate Homo sapiens genes, from OCR of the figure and alias matching: TLR2, TLR4, VCAM1, ICAM1

Caption: Proposed mechanistic scheme for anti-inflammatory effects of CO liberated from CORM-2 in PM-treated HASMC models. In HASMCs, PM can induce VCAM-1, ICAM-1, MMP-2, and MMP-9 expression through the TLR2 and TLR4/NADPH oxidase/ROS/NF-κB/IL-6 pathway, thereby promoting monocyte adhesion and HASMC migration that are implicated in the development of inflammation. Importantly, CORM-2-liberated CO is able to prevent these inflammation-associated cellular events through the inhibition of the expression of relevant cell adhesion molecules and matrix metalloproteinases that is strictly regulated by a complex network of TLR2, TLR4, NADPH oxidase, ROS, NF-κB, and IL-6 signaling molecules.
